Candidate Homo sapiens genes, from OCR of the figure and alias matching: NQO1, SOD1, GSTA2, KEAP1
Candidate Mus musculus genes, from OCR of the figure and alias matching: Nq1, Gsta2, 106821731, Keap1

Caption: The Nrf2/Keap1/ARE pathway in type II diabetes mellitus. (A) Under nonstressed conditions, the Nrf2 transcription factor is covalently bound to cysteine residues on its native repressor Keap1 in the cytoplasm. This results in the constitutive ubiquitination and degradation of Nrf2 in the proteasome and inhibition of the anti-oxidant response. (B) Under conditions of electrophilic or oxidative stress, cysteine residues on Keap1 are modified, resulting in the stabilization and translocation of Nrf2 into the nucleus, where it can bind to the promoter region of the ARE and initiate the transcription of various cytoprotective enzymes which function to promote cellular survival through a variety of mechanisms, including the upregulation of antioxidant function, inflammatory inhibition, and the transport of toxic metabolites. These cellular adaptations have been shown to improve a wide array of tissue damage underlying the pathogenesis and progression of diabetes. (B) There are three major mechanisms of Nrf2 induction by small molecule activators. (I) Upstream kinases such as Akt and Erk phosphorylate Nrf2 at specific sites, favoring its release by Keap1 and nuclear translocation. (II) Modification of Keap1 cysteine residues disrupts the Nrf2-Keap1 complex, favoring dissociation of Nrf2 and subsequent nuclear translocation. (III) Inhibition of Nrf2 ubiquitination by Keap1 and degradation by the proteasome augments Nrf2 availability, thus favoring nuclear translocation of Nrf2. Ub: ubiquitination; P: phosphorylation.
Paper: The Nrf2/Keap1/ARE Pathway and Oxidative Stress as a Therapeutic Target in Type II Diabetes Mellitus. Joshua A. David, et al. J Diabetes Res. 2017;2017:4826724. PMC5585663, F1
Pathway figure: The Nrf2/Keap1/ARE pathway in type II diabetes mellitus
